# Atopic dermatitis
KEGG disease H01358
Category: Immune system disease; Skin disease

Atopic dermatitis (ATOD) is a relapsing chronic inflammatory skin disease characterized by eczematous skin lesions and intense pruritus. A genetic defect in the filaggrin (FLG) protein and/or environmental factors are thought to cause AD by disrupting the epidermis. This disruption, in turn, results in contact between immune cells in the dermis and antigens from the external environment leading to intense itching, scratching, and inflammation. Apart from FLG, recent genome-wide association studies (GWASs) have identified many susceptibility loci of atopic dermatitis with genome-wide significance.

[Genes]
  (ATOD2) FLG (filaggrin)

[Pathogens]
  Staphylococcus aureus
  Malassezia sympodialis

[Pathways]
  NOD-like receptor signaling pathway (hsa04621)
  Toll-like receptor signaling pathway (hsa04620)
  PI3K-Akt signaling pathway (hsa04151)

[Networks]
  Cornified envelope formation (nt06545)

[Drugs]
  Triamcinolone acetonide
  Dexamethasone
  Dexamethasone sodium phosphate
  Hydrocortisone
  Hydrocortisone sodium succinate
  Hydrocortisone butyrate
  Prednisolone
  Prednisolone sodium phosphate
  Prednisone
  Doxepin hydrochloride
  Methylprednisolone
  Methylprednisolone sodium succinate
  Methylprednisolone acetate
  Desonide
  Tacrolimus
  Pimecrolimus
  Dupilumab
  Crisaborole
  Tralokinumab
  Abrocitinib
  Ruxolitinib phosphate
  Lebrikizumab
  Cortisone acetate
  Upadacitinib hydrate
  Hydroxyzine hydrochloride
  Hydroxyzine pamoate
  Difamilast

[Classification]
  Human diseases in ICD-11 classification > 14 Diseases of the skin > Inflammatory dermatoses > Dermatitis or eczema > EA80  Atopic eczema
  Pathway-based classification of diseases > Cellular processes > nt06545  Cornified envelope formation

[Cross-references]
  ICD-11: EA80
  MeSH: D003876
  OMIM: 603165 605803

[References]
  Kabashima K. New concept of the pathogenesis of atopic dermatitis: interplay among the barrier, allergy, and pruritus as a trinity. J Dermatol Sci 70:3-11 (2013) doi:10.1016/j.jdermsci.2013.02.001
  Tamari M et al. Genome-wide association studies of allergic diseases. Allergol Int 62:21-8 (2013) doi:10.2332/allergolint.13-RAI-0539
  Bussmann C et al. Genetics of atopic dermatitis. J Dtsch Dermatol Ges 9:670-6 (2011) doi:10.1111/j.1610-0387.2011.07656.x
  Barnes KC. An update on the genetics of atopic dermatitis: scratching the surface in 2009. J Allergy Clin Immunol 125:16-29.e1-11; quiz 30-1 (2010) doi:10.1016/j.jaci.2009.11.008
  Berke R et al. Atopic dermatitis: an overview. Am Fam Physician 86:35-42 (2012)
  Palmer CN et al. Common loss-of-function variants of the epidermal barrier protein filaggrin are a major predisposing factor for atopic dermatitis. Nat Genet 38:441-6 (2006) PMID:16550169 [FLG]
